# proprotein convertase subtilisin/kexin type 5
Class: enzyme
Family: S8: Subtilisin
Genes: human PCSK5; mouse Pcsk5; rat Pcsk5

Ligands:
1. furin inhibitor peptide (inhibitor, inhibition; pKi 6.6; human; PMID 17537721)
2. phenylacetyl-Arg-Val-Arg-4-amidinobenzylamide (inhibitor, inhibition; pKi 8.8; human; PMID 20038105)